enabled by TMA64 Scer
Organism: Saccharomyces cerevisiae S288C
Type: Gene Ontology causal activity model

Other statements:
- TMA64 (located in cellular_component) [no data found: GO_REF:0000015]

Gene products: TMA64